Organism: Clostridium botulinum A str. ATCC 3502
Source: RegPrecise 3
Regulator type: RNA regulatory element
Size: 9 genes in 4 operons
Method: comparative genomics reconstruction; positions are relative to the first gene's start codon

Regulated operons:
- thiT. Element: TTAAGTGCTAGGGGT... at -160 (score 78.2). Genes: thiT (CBO0556): Substrate-specific component ThiT of thiamin ECF transporter.
- thiD-thiM-thiE. Element: CCTTATGTTGTGGGG... at -409 (score 71.3). Genes: thiD (CBO0451): Phosphomethylpyrimidine kinase (EC 2.7.4.7); thiM (CBO0450): Hydroxyethylthiazole kinase (EC 2.7.1.50); thiE (CBO0449): Thiamin-phosphate pyrophosphorylase (EC 2.5.1.3).
- purF2-thiC-COG0011. Element: TATGTAAATGCAGGG... at -191 (score 75.7). Genes: purF2 (CBO2913): Amidophosphoribosyltransferase (EC 2.4.2.14); thiC (CBO2911): Thiamine biosynthesis protein ThiC; COG0011 (CBO2910): Cytoplasmic thiamin-binding component of thiamin ABC transporter, COG0011 family.
- thiW-thiM. Element: AATTTTTCAAAAGGG... at -410 (score 54.7). Genes: thiW (CBO2254): Substrate-specific component ThiW of predicted thiazole ECF transporter; thiM (CBO2253): Hydroxyethylthiazole kinase (EC 2.7.1.50).

Regulon: TPP regulon
Biological process: Thiamine biosynthesis
Effector: Thiamine pyrophosphate
Regulator family: RF00059
Regulog: TPP - Clostridiaceae
